Pathway figure: Altered expression of genes associated with Ca2+ homeostasis in RTT
Paper: The Ca2+ Bridge: From Neurons to Circuits in Rett Syndrome. Luis Molina Calistro, et al. Int J Mol Sci. 2025 Nov;26(21). PMC12609203, F2
Text mining of the figure suggests these Homo sapiens genes: CAV1, CAV2, CAV3, BCR, PLN, HRC, TRDN, PI3, MCU

Caption: Altered expression of genes associated with Ca2+ homeostasis in RTT. The KEGG Ca2+ signaling pathway is depicted (ko04020). The genes highlighted in green were found altered according to the meta-transcriptomic analysis of RTT models by Sanfeliu and collaborators, 2019 [93]. Importantly, genes contributing to Ca2+ rise in response to depolarization and genes responsible for the intracellular Ca2+ liberation from the endoplasmic reticulum are part of the altered pool of genes common to the 38 datasets of RTT models
